FBXO10 (Homo sapiens): relations recorded in Comparative Toxicogenomics Database

FBXO10 is affected by 17beta-estradiol [PMID 20068009, 30165855, 31614463]; Acetylglucosamine [PMID 18047607]; FR900359 [PMID 37730182]; Lactic Acid [PMID 30851411]; N(alpha)-methyl-L-tryptophan [PMID 31054353]; aristolochic acid A [PMID 33212167]; benzo[a]pyrene [PMID 27901495]; bisphenol A [PMID 31601247]; doxorubicin [PMID 29803840]; quercetin [PMID 21632981].